Pregnanediones
Tetraodon, Comparative Toxicogenomics Database, MeSH D011277

Interactions in context:
- Pregnanediones binds to and results in increased activity of NR1I2 protein (PMID 21291553)
